EC 1.3.1.57: phloroglucinol reductase (BRENDA)
Reaction: dihydrophloroglucinol + NADP+ = phloroglucinol + NADPH + H+
Class: Oxidoreductases > Acting on the CH-CH group of donors > With NAD+ or NADP+ as acceptor
Synonyms: PGR, PGRcl, PGRde, PGReu
BRENDA pathways: gallate degradation
KEGG pathways: Aminobenzoate degradation; Microbial metabolism in diverse environments
MetaCyc pathways: gallate degradation III (anaerobic)

Krumholz, L.R.; Crawford, R.L.; Hemling, M.E.; Bryant, M.P. Metabolism of gallate and phloroglucinol in Eubacterium oxidoreducens via 3-hydroxy-5-oxohexanoate (1987), J. Bacteriol., 169, 1886-1890.
Organisms: Eubacterium oxidoreducens, Eubacterium oxidoreducens G-41
Natural substrates and products: phloroglucinol + NADPH <=> dihydrophloroglucinol + NADP [Eubacterium oxidoreducens, Eubacterium oxidoreducens G-41]
Substrates and products: phloroglucinol + NADPH <=> dihydrophloroglucinol + NADP+ [Eubacterium oxidoreducens, Eubacterium oxidoreducens G-41]
Specific activity: 2.08 µmol/min/mg (crotonate-grown cells) [Eubacterium oxidoreducens]; 4.18 µmol/min/mg (gallate-formate-grown cells) [Eubacterium oxidoreducens]

Haddock, J.D.; Ferry, J.G. Purification and properties of phloroglucinol reductase from Eubacterium oxidoreducens G-41 (1989), J. Biol. Chem., 264, 4423 - 4427.
Organisms: Eubacterium oxidoreducens, Eubacterium oxidoreducens G-41
Natural substrates and products: phloroglucinol + NADPH <=> dihydrophloroglucinol + NADP (pathway of anaerobic degradation of trihydroxybenzenes and metabolism of gallic acid) [Eubacterium oxidoreducens, Eubacterium oxidoreducens G-41]
Substrates and products: phloroglucinol + NADPH <=> dihydrophloroglucinol + NADP+ [Eubacterium oxidoreducens, Eubacterium oxidoreducens G-41]
Inhibitors (-): 2,4,6-Trihydroxybenzoate (tested at 1.0 mM and under N2, 49% inhibition) [Eubacterium oxidoreducens]; 6-Hydroxynicotinate (tested at 1.0 mM, 12% inhibition) [Eubacterium oxidoreducens]; catechol (tested at 1.0 mM, 14% inhibition) [Eubacterium oxidoreducens]; CuCl2 (tested at 0.1 mM, 100% inhibition) [Eubacterium oxidoreducens]; diethyldicarbonate (tested at 1.0 mM, 54% inhibition) [Eubacterium oxidoreducens]; gallate (tested at 1.0 mM and under N2, 24% inhibition) [Eubacterium oxidoreducens]; hydroquinone (tested at 1.0 mM and under N2, 31% inhibition) [Eubacterium oxidoreducens]; menadione (tested at 1.0 mM, 33% inhibition) [Eubacterium oxidoreducens]; N-ethylmaleimide (tested at 1.0 mM, 94% inhibition) [Eubacterium oxidoreducens]; p-chloromercuribenzoate (tested at 0.1 mM, 100% inhibition) [Eubacterium oxidoreducens]
KM: 0.0067 mM for NADPH (at pH 6.8) [Eubacterium oxidoreducens]; 0.027 mM for NADP+ (reverse direction at pH 7.2) [Eubacterium oxidoreducens]; 0.29 mM for dihydrophloroglucinol (reverse direction at pH 7.2) [Eubacterium oxidoreducens]; 0.56 mM for phloroglucinol (at pH 7.6) [Eubacterium oxidoreducens]; 0.6 mM for phloroglucinol (at pH 7.2) [Eubacterium oxidoreducens]; 0.8 mM for phloroglucinol (at pH 6.8) [Eubacterium oxidoreducens]
Source tissue: rumen (organism is a strict anaerobe) [Eubacterium oxidoreducens]
Subunits: dimer (2 * alpha, 2 * 33000, gel electrophoresis) [Eubacterium oxidoreducens]
Molecular weight: 33000 Da (2 * alpha, 2 * 33000, gel electrophoresis) [Eubacterium oxidoreducens]; 78000 Da (gel filtration chromatography with native enzyme) [Eubacterium oxidoreducens]
pH optimum: 7.8 [Eubacterium oxidoreducens]
Temperature optimum: 40 °C [Eubacterium oxidoreducens]
Storage: stable for several hours when kept on ice and retained full activity being frozen with 15% glycerol in liquid N2. Incubation at 30°C and pH 7.0, 82% of initial activity retained after 3.3 h [Eubacterium oxidoreducens]
Purification: prepared of a cell extract by French press, DEAE-cellulose column, phenyl-Sepharose column, ultrafiltration, red agarose column, anion exchange column, purified 90.4fold with a yield of 29% [Eubacterium oxidoreducens]

Patel, T.R.; Jure, K.G.; Jones, G.A. Catabolism of phloroglucinol by the rumen anaerobe Coprococcus (1981), Appl. Environ. Microbiol., 42, 1010 - 1017.
Organisms: Coprococcus sp., Coprococcus sp. Pe5
Natural substrates and products: phloroglucinol + NADPH <=> dihydrophloroglucinol + NADP (reverse reaction about 36fold slower then that of the forward reaction) [Coprococcus sp., Coprococcus sp. Pe5]
Substrates and products: phloroglucinol + NADPH <=> dihydrophloroglucinol + NADP+ [Coprococcus sp., Coprococcus sp. Pe5]
Cofactors: NADPH [Coprococcus sp.]
Activators (+): 2-mercaptoethanol [Coprococcus sp.]
Inhibitors (-): 8-hydroxyquinoline (enzyme preincubated with the inhibitor, 0.00166 mM, for 60 min at room temperature before the addition of the substrate, 83% inhibition) [Coprococcus sp.]; Co2+ [Coprococcus sp.]; Cu2+ [Coprococcus sp.]; EDTA (enzyme preincubated with the inhibitor, 0.00333 mM, for 60 min at room temperature before the addition of the substrate, 11% inhibition) [Coprococcus sp.]; Hg2+ [Coprococcus sp.]; hydroxylamine (enzyme preincubated with the inhibitor, 0.00166 mM, for 60 min at room temperature before the addition of the substrate, 9% inhibition) [Coprococcus sp.]; iodacetate (enzyme preincubated with the inhibitor, 0.00166 mM, for 60 min at room temperature before the addition of the substrate, 21% inhibition) [Coprococcus sp.]; Mg2+ [Coprococcus sp.]; Mn2+ [Coprococcus sp.]; NAD+ (with 0.33 mM, 15% inhibition) [Coprococcus sp.]; NADH (with 0.33 mM, 11% inhibition) [Coprococcus sp.]; NADP+ (with 0.33 mM, 38% inhibition) [Coprococcus sp.]; o-phenanthroline (enzyme preincubated with the inhibitor, 0.00166 mM, for 60 min at room temperature before the addition of the substrate, 71% inhibition) [Coprococcus sp.]; p-chloromercuribenzoate (enzyme preincubated with the inhibitor, 0.00166 mM, for 60 min at room temperature before the addition of the substrate, 48% inhibition) [Coprococcus sp.]
KM: 0.00003 mM for NADPH [Coprococcus sp.]; 0.00003 mM for phloroglucinol [Coprococcus sp.]; 0.00029 mM for phloroglucinol [Coprococcus sp.]
Molecular weight: 130000 Da (gel filtration) [Coprococcus sp.]
pH optimum: 7.4 [Coprococcus sp.]
Thermal stability: a rapid decay of the enzyme activity in water bath at 53°C, less then 10% of the initial activity remains after 2.5 min [Coprococcus sp.]; 4 °C (crude enzyme shows a loss activity over a 5-day period, in presence of 1 mM of either 2-mercaptoethanol, dithiothreitol, or glutathione, or combinations of these reagents, is protected from the loss of enzyme activity) [Coprococcus sp.]
Purification: protamine sulfate precipitation, ammonium sulfate precipitation, centrifugation steps, dialysis, gel filtration [Coprococcus sp.]

Conradt, D.; Hermann, B.; Gerhardt, S.; Einsle, O.; Müller, M. Biocatalytic properties and structural analysis of phloroglucinol reductases (2016), Angew. Chem. Int. Ed. Engl., 55, 15531-15534 .
Organisms: Clostridium sp., Desulfosporosinus orientis, Eubacterium oxidoreducens, Eubacterium oxidoreducens AB3007
Protein: U2C7W9 [Clostridium sp.]; SAMN02910417_01454 (P57793) [Eubacterium oxidoreducens, Eubacterium oxidoreducens AB3007]
Natural substrates and products: phloroglucinol + NADPH + H+ -> dihydrophloroglucinol + NADP+ [Desulfosporosinus orientis, Eubacterium oxidoreducens, Clostridium sp., Eubacterium oxidoreducens AB3007]
Substrates and products: 2,4,6-trihydroxyacetophenone + NADPH + H+ -> 2-acetyl-3,5-dihydroxycyclohex-2-en-1-one + NADP+ [Desulfosporosinus orientis, Eubacterium oxidoreducens, Clostridium sp., Eubacterium oxidoreducens AB3007]; 2,4,6-trihydroxybenzaldehyde + NADPH + H+ -> 2,4-dihydroxy-6-oxocyclohex-1-ene-1-carbaldehyde + NADP+ [Desulfosporosinus orientis, Eubacterium oxidoreducens, Clostridium sp., Eubacterium oxidoreducens AB3007]; methyl 2,4,6-trihydroxybenzoate + NADPH + H+ -> methyl 2,4-dihydroxy-6-oxocyclohex-1-ene-1-carboxylate + NADP+ [Desulfosporosinus orientis, Eubacterium oxidoreducens, Clostridium sp.]; analysis of substrate speccificity, enzymatic dearomatization of monoaromatic phenol derivatives, narrow substrate range, overview. No activity with 26 different compounds, including bicyclic compounds such as flaviolin and 2-tetralone, and several aromatic and nonaromatic monocyclic compounds [Clostridium sp.]; analysis of substrate specificity, enzymatic dearomatization of monoaromatic phenol derivatives, narrow substrate range, overview. No activity with 26 different compounds, including bicyclic compounds such as flaviolin and 2-tetralone, and several aromatic and nonaromatic monocyclic compounds [Desulfosporosinus orientis]; analysis of substrate specificity, enzymatic dearomatization of monoaromatic phenol derivatives, narrow substrate range, overview. No activity with methyl 2,4,6-trihydroxybenzoate and with 26 different compounds, including bicyclic compounds such as flaviolin and 2-tetralone, and several aromatic and nonaromatic monocyclic compounds [Eubacterium oxidoreducens, Eubacterium oxidoreducens AB3007]; phloroglucinol + NADPH + H+ -> dihydrophloroglucinol + NADP+ (conversion rate of 30%, 1HNMR analysis of the product) [Desulfosporosinus orientis]; phloroglucinol + NADPH + H+ -> dihydrophloroglucinol + NADP+ (conversion rate of 36%, 1HNMR analysis of the product) [Eubacterium oxidoreducens, Eubacterium oxidoreducens AB3007]; phloroglucinol + NADPH + H+ -> dihydrophloroglucinol + NADP+ (conversion rate of 37%, 1HNMR analysis of the product) [Clostridium sp.]
Cofactors: NADPH (Rossmann fold for cofactor binding) [Desulfosporosinus orientis, Eubacterium oxidoreducens]; NADPH (the NADPH binding motif is G24-X-X-G27-X-X-G30, Rossmann fold for cofactor binding) [Clostridium sp.]
KM: Michaelis-Menten kinetics [Desulfosporosinus orientis, Eubacterium oxidoreducens, Clostridium sp.]
Function: evolution (phloroglucinol reductases, PGRs, are members of the family of NAD(P)H-dependent short-chain dehydrogenases/reductases (SDRs), PGR subfamily. Several amino acid positions are identified as being conserved within the PGR subfamily and might be involved in substrate differentiation) [Desulfosporosinus orientis]; evolution (phloroglucinol reductases, PGRs, are members of the family of NAD(P)H-dependent short-chain dehydrogenases/reductases (SDRs), PGR subfamily. Several amino acid positions were identified as being conserved within the PGR subfamily and might be involved in substrate differentiation) [Eubacterium oxidoreducens, Clostridium sp.]; metabolism (phloroglucinol is a central intermediate in the degradation of flavonoids and tannins, overview. It is further degraded to acetate and butyrate units) [Desulfosporosinus orientis, Eubacterium oxidoreducens, Clostridium sp.]
Subunits: homodimer (2 * 39000, about) [Eubacterium oxidoreducens]; homotetramer (4 * 30000, about) [Clostridium sp.]
Molecular weight: 78000 Da [Eubacterium oxidoreducens]; 125000 Da [Clostridium sp.]
Crystal structure: three dimensional structures of PGRcl in the apo form and with bound NADPH are determined to 1.7 A and 1.8 A resolution, respectively. The enzyme crystallizes as a homotetramer (125 kDa), with two monomers in the asymmetric unit [Clostridium sp.]
Cloning: sequence comparisons, recombinant overexpression of His-tagged enzyme in Escherichia coli strain BL21(DE3) [Eubacterium oxidoreducens, Clostridium sp.]; sequence comparisons, recombinant overexpression of His-tagged enzyme in Escherichia coli train BL21(DE3) [Desulfosporosinus orientis]
Purification: recombinant His-tagged enzyme from Escherichia coli train BL21(DE3) by nickel affinity chromatography [Desulfosporosinus orientis, Eubacterium oxidoreducens, Clostridium sp.]
Names used: PGR [Desulfosporosinus orientis, Eubacterium oxidoreducens, Clostridium sp.]; PGRcl [Clostridium sp.]; PGRde [Desulfosporosinus orientis]; PGReu [Eubacterium oxidoreducens]

Husain, S.; Mueller, M. Fungal dihydroxynaphthalene-melanin diversity-oriented biosynthesis through enzymatic and non-enzymatic transformations (2017), Synlett, 28, 2360-2372 .
Organisms: Clostridium sp. ATCC BAA-442, Desulfosporosinus orientis, Eubacterium sp. AB3007
Natural substrates and products: phloroglucinol + NADPH + H+ -> dihydrophloroglucinol + NADP+ [Desulfosporosinus orientis, Clostridium sp. ATCC BAA-442, Eubacterium sp. AB3007]
Substrates and products: 2,4,6-trihydroxyacetophenone + NADPH + H+ -> 2-acetyl-3,5-dihydroxycyclohex-2-en-1-one + NADP+ [Desulfosporosinus orientis, Clostridium sp. ATCC BAA-442, Eubacterium sp. AB3007]; 2,4,6-trihydroxybenzaldehyde + NADPH + H+ -> 2,4-dihydroxy-6-oxocyclohex-1-ene-1-carbaldehyde + NADP+ [Desulfosporosinus orientis, Clostridium sp. ATCC BAA-442, Eubacterium sp. AB3007]; methyl 2,4,6-trihydroxybenzoate + NADPH + H+ -> methyl 2,4-dihydroxy-6-oxocyclohex-1-ene-1-carboxylate + NADP+ [Desulfosporosinus orientis, Clostridium sp. ATCC BAA-442, Eubacterium sp. AB3007]
Cofactors: NADPH [Desulfosporosinus orientis, Clostridium sp. ATCC BAA-442, Eubacterium sp. AB3007]
Names used: PGR [Desulfosporosinus orientis, Clostridium sp. ATCC BAA-442, Eubacterium sp. AB3007]